Pathway figure: Myostatin: a potential therapeutic target for metabolic syndrome
Paper: Myostatin: a potential therapeutic target for metabolic syndrome. Ming Yang, et al. Front Endocrinol (Lausanne). 2023;14:1181913. PMC10242177, F1
Automatic matches of the figure's words to Homo sapiens gene names (unchecked): SMAD2, SMAD3, MSTN, SMAD4

Caption: The signaling pathway of MSTN. The binding of MSTN to ActRIIA and ActRIIB requires the involvement of activin-like kinase (ALK) 4/5, which subsequently leads to the phosphorylation of the downstream Smad2/3 complex, which in turn recruits Smad4. Meanwhile, phosphorylated Smad2/3 also inhibited AKT activation and promoted the dephosphorylated of FOXO. The Smad complex and dephosphorylated FOXO can enter the nucleus and act as transcription factors to regulate the expression of MuRF1 and Atrogin1 muscle atrophy-related proteins.
